SPAG8 (Homo sapiens): relations recorded in Comparative Toxicogenomics Database
Pathway Commons computed the links between genes from records about chemicals. Many just mean that two genes share a chemical or a treatment in the cited papers.

SPAG8 is affected by CGP 52608 [PMID 28238834]; acrylamide [PMID 32763439]; aflatoxin B1 [PMID 27153756]; amphotericin B [PMID 28534445]; benzo[a]pyrene [PMID 27901495]; beta-naphthoflavone [PMID 32858204]; cisplatin [PMID 27392435]; ivermectin [PMID 32959892]; paracetamol [PMID 26690555]; polychlorobiphenyl [PMID 21334430]; sunitinib [PMID 31533062]; urethane [PMID 28818685].
SPAG8 is in a complex with RORA.